CFHR1
Organism: Homo sapiens

Complexes listed under this subunit:
CFHR1 x2 [PDB; PDB:3zd2, PDB:4muc]